Organism: Trichophyton mentagrophytes (strain ATCC MYA-4681 / CBS 112371) (Arthroderma benhamiae)

Member: Tryptophan dimethylallyltransferase, gene dmaW, UniProt D4AK48, EC 2.5.1.34
  dimethylallyl diphosphate + L-tryptophan = 4-(3-methylbut-2-enyl)-L-tryptophan + diphosphate [RHEA:14173]
  Function: Tryptophan dimethylallyltransferase; part of the gene cluster that mediates the biosynthesis of fungal ergot alkaloid (PubMed:22403186). DmaW catalyzes the first step of ergot alkaloid biosynthesis by condensing dimethylallyl diphosphate (DMAP) and tryptophan to form 4-dimethylallyl-L-tryptophan (PubMed:22403186). The second step is catalyzed by the methyltransferase easF that methylates 4-dimethylallyl-L-tryptophan in the presence of S-adenosyl-L-methionine, resulting in the formation of 4-dimethylallyl-L-abrine (PubMed:22403186). The catalase easC and the FAD-dependent oxidoreductase easE then transform 4-dimethylallyl-L-abrine to chanoclavine-I which is further oxidized by easD in the presence of NAD(+), resulting in the formation of chanoclavine-I aldehyde (PubMed:22403186). Chanoclavine-I aldehyde is the precursor of ergoamides and ergopeptines in Clavicipitaceae, and clavine-type alcaloids such as fumiclavine in Trichocomaceae (PubMed:22403186). However, the metabolites downstream of chanoclavine-I aldehyde in Arthrodermataceae have not been identified yet (PubMed:22403186).
  Evidence for the pathway: curator inference (PMID:22403186)
Member: Catalase easC, gene easC, UniProt D4AK44, EC 1.11.-.-
  Cofactors: heme
  Function: Catalase; part of the gene cluster that mediates the biosynthesis of fungal ergot alkaloid (PubMed:22403186). DmaW catalyzes the first step of ergot alkaloid biosynthesis by condensing dimethylallyl diphosphate (DMAP) and tryptophan to form 4-dimethylallyl-L-tryptophan (PubMed:22403186). The second step is catalyzed by the methyltransferase easF that methylates 4-dimethylallyl-L-tryptophan in the presence of S-adenosyl-L-methionine, resulting in the formation of 4-dimethylallyl-L-abrine (PubMed:22403186). The catalase easC and the FAD-dependent oxidoreductase easE then transform 4-dimethylallyl-L-abrine to chanoclavine-I which is further oxidized by easD in the presence of NAD(+), resulting in the formation of chanoclavine-I aldehyde (PubMed:22403186). Chanoclavine-I aldehyde is the precursor of ergoamides and ergopeptines in Clavicipitaceae, and clavine-type alcaloids such as fumiclavine in Trichocomaceae (PubMed:22403186). However, the metabolites downstream of chanoclavine-I aldehyde in Arthrodermataceae have not been identified yet (PubMed:22403186).
  Evidence for the pathway: curator inference (PMID:22403186)
Member: Chanoclavine-I dehydrogenase easD, gene easD, UniProt D4AK45, EC 1.1.1.332
  chanoclavine-I + NAD(+) = chanoclavine-I aldehyde + NADH + H(+) [RHEA:33891] PMID:22403186
  Function: Chanoclavine-I dehydrogenase; part of the gene cluster that mediates the biosynthesis of fungal ergot alkaloid (PubMed:22403186). DmaW catalyzes the first step of ergot alkaloid biosynthesis by condensing dimethylallyl diphosphate (DMAP) and tryptophan to form 4-dimethylallyl-L-tryptophan (PubMed:22403186). The second step is catalyzed by the methyltransferase easF that methylates 4-dimethylallyl-L-tryptophan in the presence of S-adenosyl-L-methionine, resulting in the formation of 4-dimethylallyl-L-abrine (PubMed:22403186). The catalase easC and the FAD-dependent oxidoreductase easE then transform 4-dimethylallyl-L-abrine to chanoclavine-I which is further oxidized by easD in the presence of NAD(+), resulting in the formation of chanoclavine-I aldehyde (PubMed:22403186). Chanoclavine-I aldehyde is the precursor of ergoamides and ergopeptines in Clavicipitaceae, and clavine-type alcaloids such as fumiclavine in Trichocomaceae (PubMed:22403186). However, the metabolites downstream of chanoclavine-I aldehyde in Arthrodermataceae have not been identified yet (PubMed:22403186).
  Evidence for the pathway: experimental (PMID:22403186)
Member: FAD-linked oxidoreductase easE, gene easE, UniProt D4AK47, EC 1.-.-.-
  Cofactors: FAD
  Function: FAD-linked oxidoreductase; part of the gene cluster that mediates the biosynthesis of fungal ergot alkaloid (PubMed:22403186). DmaW catalyzes the first step of ergot alkaloid biosynthesis by condensing dimethylallyl diphosphate (DMAP) and tryptophan to form 4-dimethylallyl-L-tryptophan (PubMed:22403186). The second step is catalyzed by the methyltransferase easF that methylates 4-dimethylallyl-L-tryptophan in the presence of S-adenosyl-L-methionine, resulting in the formation of 4-dimethylallyl-L-abrine (PubMed:22403186). The catalase easC and the FAD-dependent oxidoreductase easE then transform 4-dimethylallyl-L-abrine to chanoclavine-I which is further oxidized by easD in the presence of NAD(+), resulting in the formation of chanoclavine-I aldehyde (PubMed:22403186). Chanoclavine-I aldehyde is the precursor of ergoamides and ergopeptines in Clavicipitaceae, and clavine-type alcaloids such as fumiclavine in Trichocomaceae (PubMed:22403186). However, the metabolites downstream of chanoclavine-I aldehyde in Arthrodermataceae have not been identified yet (PubMed:22403186).
  Evidence for the pathway: curator inference (PMID:22403186)
Member: 4-dimethylallyltryptophan N-methyltransferase easF, gene easF, UniProt D4AK46, EC 2.1.1.261
  4-(3-methylbut-2-enyl)-L-tryptophan + S-adenosyl-L-methionine = 4-(3-methylbut-2-enyl)-L-abrine + S-adenosyl-L-homocysteine + H(+) [RHEA:34435]
  Function: 4-dimethylallyltryptophan N-methyltransferase; part of the gene cluster that mediates the biosynthesis of fungal ergot alkaloid (PubMed:22403186). DmaW catalyzes the first step of ergot alkaloid biosynthesis by condensing dimethylallyl diphosphate (DMAP) and tryptophan to form 4-dimethylallyl-L-tryptophan (PubMed:22403186). The second step is catalyzed by the methyltransferase easF that methylates 4-dimethylallyl-L-tryptophan in the presence of S-adenosyl-L-methionine, resulting in the formation of 4-dimethylallyl-L-abrine (PubMed:22403186). The catalase easC and the FAD-dependent oxidoreductase easE then transform 4-dimethylallyl-L-abrine to chanoclavine-I which is further oxidized by easD in the presence of NAD(+), resulting in the formation of chanoclavine-I aldehyde (PubMed:22403186). Chanoclavine-I aldehyde is the precursor of ergoamides and ergopeptines in Clavicipitaceae, and clavine-type alcaloids such as fumiclavine in Trichocomaceae (PubMed:22403186). However, the metabolites downstream of chanoclavine-I aldehyde in Arthrodermataceae have not been identified yet (PubMed:22403186).
  Evidence for the pathway: curator inference (PMID:22403186)

Pathway: ergot alkaloid biosynthesis (alkaloid biosynthesis) in Trichophyton mentagrophytes (strain ATCC MYA-4681 / CBS 112371) (Arthroderma benhamiae).
